# AGL17 regulon

Organism: Arabidopsis thaliana
Source: ATRM (Arabidopsis Transcriptional Regulatory Map)

Activated targets (2):
- AP1 (AT1G69120), K-box region and MADS-box transcription factor family protein: PMID 18363787
- LFY (AT5G61850), floral meristem identity control protein LEAFY (LFY): PMID 18363787

Regulator gene: AT2G22630, AGAMOUS-like 17
